nelivaptan
Type: synthetic organic

Targets:
- OT receptor [OXTR] (antagonist; pKi 6.8-8.8; human; PMID 11861823, 16158071)
- V1A receptor [AVPR1A] (antagonist; pKi 7.0; human; PMID 11861823)
- V1B receptor [AVPR1B] (antagonist; pKi 8.4-9.3; human; PMID 11861823, 16158071)
- V2 receptor [AVPR2] (antagonist; pKi 5.9; human; PMID 11861823)